CSAG2 (Homo sapiens): relations recorded in Comparative Toxicogenomics Database

CSAG2 is affected by Resveratrol [PMID 23557933]; aldehyde [PMID 25014914]; benzo[a]pyrene [PMID 22316170]; butanal [PMID 26079696]; copper(II) sulfate [PMID 19549813]; pentanal [PMID 26079696]; propanal [PMID 26079696].